An enzyme

[Reaction]
  Selective cleavage of Arg!Lys bond in complement factor B when in complex with complement subcomponent C3b or with cobra venom factor

Name of this enzyme: complement factor D
EC 3.4.21.46
Class: Hydrolases > Acting on peptide bonds (peptidases) > Serine endopeptidases
Also called: C3 proactivator convertase; properdin factor D esterase; factor D; factor D (complement)

[Comment]
  A component of the alternative pathway of complement activation. This reaction is analogous to the activation of complement component C2 by complement subcomponent C_overbar_1s_. In peptidase family S1 (trypsin family)

[Orthologs]
  complement factor D (CFD, K01334): human CFD

[History]
  EC 3.4.21.46 created 1981

[References]
  Reid KB et al. Preparation of human factor D of the alternative pathway of complement. Methods Enzymol 80 Pt C:134-43 (1981) PMID:6918766
  Muller-Eberhard HJ. Molecular organization and function of the complement system. Annu Rev Biochem 57:321-47 (1988) PMID:3052276
